Pathway figure: An illustration demonstrates the involvement of ncRNAs and oncogenic signaling pathways in CRC metastasis
Paper: Exosomal non-coding RNAs: Blueprint in colorectal cancer metastasis and therapeutic targets. Bashdar Mahmud Hussen, et al. Noncoding RNA Res. 2023 Dec;8(4):NA. PMC10520679, F3
Possible Homo sapiens genes, matched automatically to the figure's text: MALAT1, PCAT1, LINC00659, RASA1, MIR17, PTEN, MTOR, ANXA2, CDH1, FUT4, RHOA, YAP1, PDCD4

Caption: An illustration demonstrates the involvement of ncRNAs and oncogenic signaling pathways in CRC metastasis. NcRNAs (such as miRNAs, circRNAs, and lncRNAs) may stimulate CRC metastasis, and survival of tumor cells by focusing on specific genes and sponging different kinds of microRNAs, including miRNA-133a, miRNA-26a/26b, miRNA-329–3p, miRNA-139–5p, miRNA-342–3p, and miRNA-17. NcRNA may regulate a number of crucial signaling pathways, acting as an oncogene and encouraging CRC spread, such as the PI3K/Akt/mTOR, PTEN/PI3K/AKT, and (PI3K) γ/Akt/mTOR pathways.
